Samd13: innate immunity interactions
Curated in InnateDB. Organism: Mus musculus.

- Tal1 interacts with Samd13 (physical association; Samd13 dna). chromatin immunoprecipitation assay, hematopoietic progenitor cell, hematopoietic cell line, PMID 19346495